imidacloprid
Oryctolagus cuniculus, Comparative Toxicogenomics Database, MeSH C082359

Interactions in context:
- ACOX1 protein results in decreased activity of imidacloprid (PMID 16153789)
